Receptor: SLC5A2
Organism: Homo sapiens
Protein name: Sodium/glucose cotransporter 2

Ligands in cell-cell communication lists:
1. Phlorizin: listed by MetaLinksDB; metabolite inhibition; score 992